frem2a (ZFIN:ZDB-GENE-081119-3)
GO-CAM causal activity model. Organism: Danio rerio.

Annotated activities:
- frem2a acts causally upstream of or within fin morphogenesis [mutant phenotype: PMID 20419147]
- frem2a acts causally upstream of or within fin development [mutant phenotype: PMID 9007245]